# Sodium fluoride and phosphoric acid
KEGG drug D08736
Also called: Fluoden A (TN)

[Properties]
* Component: Sodium fluoride, Phosphoric acid

[Efficacy]
* Dental caries prophylactic

[Diseases]
* Dental caries

[Classification]
* Anatomical Therapeutic Chemical (ATC) classification > A ALIMENTARY TRACT AND METABOLISM > A01 STOMATOLOGICAL PREPARATIONS > A01A STOMATOLOGICAL PREPARATIONS > A01AA Caries prophylactic agents > A01AA51 Sodium fluoride, combinations

[Comment]
* ATC code: A01AA51

[Cross-references]
* PubChem: 96025419
